Activate, calmodulin leads to Increase, myosin light chain phosphorylation
Key event relationship 1442, AOP-Wiki
Upstream event: Activate, calmodulin
Downstream event: Increase, myosin light chain phosphorylation

Part of:
- Network of SSRIs (selective serotonin reuptake inhibitors) (AOP 214)
- SSRI (Selective serotonin reuptake inhibitor) to hypertension (AOP 226)